Regulator: SFPQ
Type: protein
Organism: Homo sapiens
Identifier: P23246
Protein name: Splicing factor, proline- and glutamine-rich

Targets:
SFPQ up-regulates TOP1 by binding. PMID 9756848
SFPQ is a component of LMX1B/SFPQ/PSPC1 complex (complex). PMID 23308148
SFPQ is a component of NONO/SFPQ (complex). PMID 9756848
SFPQ represses the expression of TH by transcriptional regulation. PMID 20938049